Automatic matches of the figure's words to Homo sapiens gene names (unchecked): ATG13, EIF2A, PDK1, IRS1, PTEN, TSC1, RHEB, TSC2, MTOR, BCL2

Paper: PMC2832191
Pathway figure: Regulation of autophagy induction in yeast and mammalian cells
